Text mining of the figure suggests these Homo sapiens genes: VEGFD, VEGFB, PGF, VEGFA, VEGFC, TNF, RUNX1, TNFRSF1A, MAPK8, MAPK9, MAPK10, TCOF1, FOS, FOSB, FOSL2, JUN, JUNB, FOSL1, JUND

Caption: TNF‐α‐JNK‐RUNX1 pathway. A, Schematic indicating the potential of a combined anti‐VEGF/anti‐RUNX1 therapy on the treatment of pathologic angiogenesis, (B, Schematic of the basic TNF‐α‐JNK‐RUNX1 pathway, including the actions of d‐glucose and anisomycin on JNK and the actions of named inhibitors, which have been identified as causing changes in RUNX1 expression levels
Paper: TNF‐α signaling regulates RUNX1 function in endothelial cells. Hannah A. B. Whitmore, et al. FASEB J. 2021 Feb;35(2):e21155. PMC7821222, F7
Pathway figure: TNF‐A‐JNK‐RUNX1 pathway
